Target: DNA topoisomerase II alpha
Class: enzyme
Family: DNA topoisomerases
Genes: human TOP2A; mouse Top2a; rat Top2a

Ligands:
- Approved drug: doxorubicin (inhibitor, inhibition; pIC50 6.0; human; PMID 11430001)
- Approved drug: etoposide (inhibitor, inhibition; pIC50 7.3; human)
- Approved drug: mitoxantrone (inhibitor, inhibition; pIC50 5.3; human; PMID 18258442)
- Approved drug: teniposide (inhibitor, inhibition; mouse; PMID 2557897)
- myricetin (inhibitor, inhibition; pIC50 6.4; human)